Organism: Rhizobium rhizogenes (strain K84 / ATCC BAA-868) (Agrobacterium radiobacter)

Sub-pathway: AMP from IMP
Step 1 of 2: Adenylosuccinate synthetase, gene purA (Arad_3515), UniProt B9J8Q9, EC 6.3.4.4
  IMP + L-aspartate + GTP = N(6)-(1,2-dicarboxyethyl)-AMP + GDP + phosphate + 2 H(+) [RHEA:15753]
  Cofactors: Mg(2+)
  Location: Cytoplasm
  Evidence for the pathway: by sequence model

Pathway: AMP biosynthesis via de novo pathway (purine metabolism) in Rhizobium rhizogenes (strain K84 / ATCC BAA-868) (Agrobacterium radiobacter).
